D-alanine biosynthesis in Streptococcus pyogenes serotype M1

Class: Amino-acid biosynthesis

Sub-pathway: D-alanine from L-alanine
Step 1 of 1: Alanine racemase, gene alr (SPy_1802), UniProt Q99Y98, EC 5.1.1.1
  L-alanine = D-alanine [RHEA:20249]
  Cofactors: pyridoxal 5'-phosphate
  Function: Catalyzes the interconversion of L-alanine and D-alanine. May also act on other amino acids.
  Evidence for the pathway: by sequence model
